Oryzalexin A (cpd06044) in ModelSEED biochemistry

formula C20H30O2, charge 0, mass 302.0; SMILES C=C[C@@]1(C)C=C2C(=O)C[C@@H]3C(C)(C)[C@H](O)CC[C@@]3(C)[C@@H]2CC1; InChIKey QOWLIQGNZBOQNG-JECYIRHJSA-N

KEGG C09148; MetaCyc CPD-7093

Formed in:
- NAD-P-OR-NOP + oryzalexin D <=> H+ + Oryzalexin A + NADH-P-OR-NOP (rxn41121)
Consumed in:
- Oryzalexin A + NAD-P-OR-NOP <=> H+ + NADH-P-OR-NOP + oryzalexin C (rxn48057)